MNXR185550: reaction in the MetaNetX namespace

Reaction: UNKNOWN + vanillin = 5-(4-hydroxy-3-methoxyphenyl)-4-(hydroxymethyl)oxolane-3-carboxylate
Not balanced or not checked.

The same reaction in each source database:
- ModelSEED rxn44119: 5-(4-hydroxy-3-methoxyphenyl)-4-(hydroxymethyl)oxolane-3-carboxylate = Vanillin + UNKNOWN
